Bezafibrate
Sparus aurata, Comparative Toxicogenomics Database, MeSH D001629

Bezafibrate results in increased expression of mRNA:
- APOA1, CPT1A, CPT1B, FABP7, FADS2, NR1H3, PPARA, PPARB, PPARG, RXRA, SREBF1 (PMID 30090361)
